MNXR103864: Unspecific Monooxygenase

Reaction: FADH2 + (5Z,8Z,11Z,14Z)-eicosatetraenoate + 2 H(+) + O2 = FAD + 8,9-epoxy-(5Z,11Z,14Z)-eicosatrienoate + H2O
Mass and charge balanced.
Compounds:
- FADH2 (MNXM1105762; chebi:58307), C27H33N9O15P2, charge -2, SMILES CC1=CC2=C(C=C1C)N(C[C@H](O)[C@H](O)[C@H](O)COP(=O)([O-])OP(=O)([O-])OC[C@H]1O[C@@H](N3C=NC4=C3N=CN=C4N)[C@H](O)[C@@H]1O)C1=C(N2)C(=O)NC(=O)N1
- (5Z,8Z,11Z,14Z)-eicosatetraenoate (MNXM1107770; chebi:32395), C20H31O2, charge -1, SMILES CCCCC/C=C\C/C=C\C/C=C\C/C=C\CCCC(=O)[O-]
- H(+) (MNXM1; mnx:PROTON), H, charge 1, SMILES [H+]
- O2 (MNXM735438; chebi:15379), O2, charge 0, SMILES O=O
- FAD (MNXM1364149; chebi:57692), C27H33N9O15P2, charge 0, SMILES CC1=CC2=C(C=C1C)N(C[C@H](O)[C@H](O)[C@H](O)COP(=O)(O)OP(=O)(O)OC[C@H]1O[C@@H](N3C=NC4=C3N=CN=C4N)[C@H](O)[C@@H]1O)C1=NC(=O)NC(=O)C1=N2
- 8,9-epoxy-(5Z,11Z,14Z)-eicosatrienoate (MNXM6139; chebi:84025), C20H31O3, charge -1, SMILES CCCCC/C=C\C/C=C\CC1OC1C/C=C\CCCC(=O)[O-]
- H2O (WATER; mnx:WATER), H2O, charge 0, SMILES [H]O[H]

The same reaction in each source database:
- BiGG RE3288C (Unspecific Monooxygenase): Flavin adenine dinucleotide oxidized + H2O H2O + 8,9-EET = Flavin adenine dinucleotide reduced + O2 O2 + Arachidonic acid
- BiGG RE3288R (RE3288): H2O H2O + Flavin adenine dinucleotide oxidized + 8,9-EET = O2 O2 + Arachidonic acid + Flavin adenine dinucleotide reduced
- VMH RE3288C: O2 + arachidonate + Flavin adenine dinucleotide reduced => Water + Flavin adenine dinucleotide oxidized + 8,9-EET
- VMH RE3288R: O2 + arachidonate + Flavin adenine dinucleotide reduced => Water + Flavin adenine dinucleotide oxidized + 8,9-EET
